A human gene variant entry

[Variations]
polymorphism; OmimVar: 110300

[Networks]
Blood group carbohydrate antigen biosynthesis (nt06035)

Name of this variant: ABO B allele
KEGG variant 28v2, Homo sapiens
Type: 
Gene: ABO  ABO, alpha 1-3-N-acetylgalactosaminyltransferase and alpha 1-3-galactosyltransferase

[References]
Yamamoto F et al. Molecular genetic basis of the histo-blood group ABO system. Nature 345:229-33 (1990) PMID:2333095
